Autophagy in cancer treatment
Autophagy and Tumorigenesis. Michael Rangel, et al. FEBS J. ;289(22):7177-7198. PMC8761221, F6

Autophagy inhibition in combination with other cancer treatments can potentiate overall treatment effectiveness and overcome resistance. One common cancer treatment involves the use of RAS/RAF/MEK/ERK pathway inhibitors, but tumor cells can adapt resistance to this therapeutic strategy. ERK inhibition can partially downregulate mTOR activity, leading to de-repression and activation of protective autophagy, which may partially explain tumor adaptation to ERK pathway inhibitors such MEK inhibitors. Combining an ERK inhibitor with both autophagy inhibition and mTOR inhibition can therefore overcome resistance pathways and increase overall response to these treatments.
